MNXR162389: Phosphatidyl serine syntase(C18:0,C20:4)

Reaction: CDP diacylglycerol(plasmodium,C18:0,C20:4) + L-serine = Phosphatidyl serine(plasmodium,C18:0,C20:4) + CMP
Not balanced or not checked.
Compounds:
- CDP diacylglycerol(plasmodium,C18:0,C20:4) (MNXM1092677; biggM:cdpdag_pf_18_0_20_4)
- L-serine (MNXM737787; chebi:33384), C3H7NO3, charge 0, SMILES [NH3+][C@@H](CO)C(=O)[O-]
- Phosphatidyl serine(plasmodium,C18:0,C20:4) (MNXM1094057; biggM:ps_pf_18_0_20_4)
- CMP (MNXM1103302; chebi:60377), C9H12N3O8P, charge -2, SMILES NC1=NC(=O)N([C@@H]2O[C@H](COP(=O)([O-])[O-])[C@@H](O)[C@H]2O)C=C1

The same reaction in each source database:
- BiGG PSSA_18_0_20_4 (Phosphatidyl serine syntase(C18:0,C20:4)): CMP C9H12N3O8P + H+ + Phosphatidyl serine(plasmodium,C18:0,C20:4) = L-Serine + CDP diacylglycerol(plasmodium,C18:0,C20:4)
